Pathway figure: Molecular Targeted Therapies: Time for a Paradigm Shift in Medulloblastoma Treatment?
Paper: Molecular Targeted Therapies: Time for a Paradigm Shift in Medulloblastoma Treatment?. Lidia Gatto, et al. Cancers (Basel). 2022 Jan;14(2):333. PMC8773620, F1
Possible Homo sapiens genes, matched automatically to the figure's text: SUFU, SHH, SMO

Caption: The complex Hedgehog signaling cascade and mechanism of action of SMO and GLI inhibitors. In the absence of HH proteins, PTCH 1 inhibits Smoothed (SMO) and acts as a negative regulator of the HH signaling pathway. Conversely, when HH proteins are present, they bind to PTCH1, hindering its inhibition of SMO. Activated SMO upregulates the SMO-SUFU-GLI signaling cascade, which promotes the transcription of the GLI (glioma-associated oncogenes), leading to tumor proliferation, invasion, tumor metastasis and cancer stem cell survival. Vismodegib and sonidegib are two small oral molecules that are selective antagonists of the HH pathway, which act by directly binding to SMO, inhibiting downstream activation of the HH-signaling cascade. GANT-61 is a GLI-inhibitor that has shown potent inhibition of GLI1 and GLI2 in preclinical studies of MB cancer cell lines. Arsenic trioxide (ATO) antagonizes the canonical SHH pathway by directly binding to GLI1 and has shown anticancer activity against MB both in in vitro and in vivo preclinical studies. I-BET 151, an inhibitor of the bromodomain protein BRD4, has also been shown to directly interact with GLI1 and GLI2, reducing the GLI-transcriptional activity.
